Cofactor and Prosthetic Group Biosynthesis in Lactiplantibacillus plantarum
Subsystem of Ankrah2021 - Genome scale metabolic model of Drosophila gut microbe Lactobacillus plantarum (BioModels MODEL2002040006), a genome-scale metabolic model of Lactiplantibacillus plantarum. It holds 8 reactions and 8 genes.

- molybdopterin → Molybdenum cofactor in the cytoplasm. Molybdenum cofactor synthase, encoded by no_DmCS_equivalent.
- L-Cysteine + SufSE sulfur acceptor complex → L-Alanine + SufSE with bound sulfur in the cytoplasm. SUF Cysteine desulfuration (EC 2.8.1.7), encoded by LpDm1_1935 and (LpDm1_0478 or LpDm1_1491 or LpDm1_1936).
- ATP + FADH2 + 2 Fe2+ + H2O + SufBCD scaffold complex + 2 SufSE with bound sulfur → ADP + FAD + 7 H+ + Phosphate + SufBCD with bound [2Fe-2S] cluster + 2 SufSE sulfur acceptor complex in the cytoplasm. SUF [2Fe-2S] Synthesis, encoded by LpDm1_1934 and LpDm1_1938 and LpDm1_1937 and LpDm1_1935 and (LpDm1_0478 or LpDm1_1491 or LpDm1_1936).
- ATP + FADH2 + 2 Fe2+ + H2O + SufBCD with bound [2Fe-2S] cluster + 2 SufSE with bound sulfur → ADP + FAD + 7 H+ + Phosphate + SufBCD with two bound [2Fe-2S] clusters + 2 SufSE sulfur acceptor complex in the cytoplasm. SUF [2Fe-2S] Synthesis II, encoded by LpDm1_1934 and LpDm1_1938 and LpDm1_1937 and LpDm1_1935 and (LpDm1_0478 or LpDm1_1491 or LpDm1_1936).
- FADH2 + 2 H+ + SufBCD with two bound [2Fe-2S] clusters → FAD + SufBCD with bound [4Fe-4S] cluster in the cytoplasm. SUF [4Fe-4S] Reduction, encoded by LpDm1_1934 and LpDm1_1938 and LpDm1_1937.
- 4 H+ + SufBCD with bound [4Fe-4S] cluster → [4Fe-4S] iron-sulfur cluster + SufBCD scaffold complex in the cytoplasm. SUF [4Fe-4S] Transfer, encoded by LpDm1_1934 and LpDm1_1938 and LpDm1_1937.
- [2Fe-1S] desulfurated iron-sulfur cluster + ATP + H2O + SufBCD scaffold complex + SufSE with bound sulfur → ADP + 5 H+ + Phosphate + SufBCD with bound [2Fe-2S] cluster + SufSE sulfur acceptor complex in the cytoplasm. SUF [2Fe-2S] regeneration, encoded by LpDm1_1934 and LpDm1_1938 and LpDm1_1937 and LpDm1_1935 and (LpDm1_0478 or LpDm1_1491 or LpDm1_1936).
- 4 H+ + SufBCD with bound [2Fe-2S] cluster → [2Fe-2S] iron-sulfur cluster + SufBCD scaffold complex in the cytoplasm. SUF [2Fe-2S] Transfer, encoded by LpDm1_1934 and LpDm1_1938 and LpDm1_1937.

Genes: LpDm1_1935, LpDm1_0478, LpDm1_1491, LpDm1_1936, LpDm1_1934, LpDm1_1938, LpDm1_1937, no_DmCS_equivalent